Pathway figure: Proposed pathogenesis model of Kyasanur Forest Disease
Paper: Epidemiology, Pathogenesis, and Control of a Tick-Borne Disease- Kyasanur Forest Disease: Current Status and Future Directions. Syed Z. Shah, et al. Front Cell Infect Microbiol. 2018;8:149. PMC5954086, F5
Candidate Homo sapiens genes, from OCR of the figure and alias matching: SLC25A10, STAT3, STAT5B, STAT6, JAK2, JAK3, TYK2, CEP70, STAT5A, IFNA1, APCS, JAK1, STAT2, STAT4, STAT1

Caption: Proposed pathogenesis model of Kyasanur Forest Disease. Virus enters (1) in body on tick bite or through contact with an infected animal. Virus initially targets macrophages and dendritic cells. Multiplication of virus (2) in these host cells yields high viremia, leading to systemic spread of the virus to spleen, liver, and other replication sites to produce disease symptoms. The infected antigen presenting cells (APCs), that present viral antigens to T cells, could release large amounts of pro-inflammatory cytokines early after infection and also modulate host immune response (3) via type 1 interferon production. Antigen positive (activated) T cells could also produce IFN-1. Subsequent activation of the JAK-STAT signaling induces an antiviral state for alleviating virus burden. Humoral immune response via production of antibodies by activated B cells might also assist in viral clearance from the body. To counter the host immune response, KFDV employs its NS5 non-structural protein to antagonize IFN response (4) by inhibiting JAK-STAT pathway, possibly bringing about uncontrolled viral replication and poor immune response. The multi-systemic illness might be attributed to the pro-inflammatory cytokine storm that could contribute to immunosuppression and disease progression (5) by inducing disseminated intravascular coagulation (DIC), neurological complications and vascular dysfunction that leads to hemorrhagic manifestations, multi-organ failure and shock. These complications altogether finally result in death.
